acetate--CoA ligase (ADP-forming)
Rhea reaction RHEA:15081

Enzyme classification: EC 6.2.1.13, acetate--CoA ligase (ADP-forming)
Equation: acetate + ATP + CoA = acetyl-CoA + ADP + phosphate
Left side:
- acetate: CHEBI:30089; formula C2H3O2, charge -1; SMILES CC(=O)[O-]
- ATP [ATP(4−)]: CHEBI:30616; formula C10H12N5O13P3, charge -4; SMILES Nc1ncnc2c1ncn2[C@@H]1O[C@H](COP(=O)([O-])OP(=O)([O-])OP(=O)([O-])[O-])[C@@H](O)[C@H]1O
- CoA [coenzyme A(4−)]: CHEBI:57287; formula C21H32N7O16P3S, charge -4; SMILES CC(C)(COP(=O)([O-])OP(=O)([O-])OC[C@H]1O[C@@H](n2cnc3c(N)ncnc32)[C@H](O)[C@@H]1OP(=O)([O-])[O-])[C@@H](O)C(=O)NCCC(=O)NCCS
Right side:
- acetyl-CoA [acetyl-CoA(4−)]: CHEBI:57288; formula C23H34N7O17P3S, charge -4; SMILES CC(=O)SCCNC(=O)CCNC(=O)[C@H](O)C(C)(C)COP(=O)([O-])OP(=O)([O-])OC[C@H]1O[C@@H](n2cnc3c(N)ncnc32)[C@H](O)[C@@H]1OP(=O)([O-])[O-]
- ADP [ADP(3−)]: CHEBI:456216; formula C10H12N5O10P2, charge -3; SMILES Nc1ncnc2c1ncn2[C@@H]1O[C@H](COP(=O)([O-])OP(=O)([O-])[O-])[C@@H](O)[C@H]1O
- phosphate [hydrogenphosphate]: CHEBI:43474; formula HO4P, charge -2; SMILES O=P([O-])([O-])O
Reaction SMILES (left to right): CC(=O)[O-].NC1=NC=NC2=C1N=CN2[C@@H]1O[C@H](COP(=O)([O-])OP(=O)([O-])OP(=O)([O-])[O-])[C@@H](O)[C@H]1O.CC(C)(COP(=O)([O-])OP(=O)([O-])OC[C@H]1O[C@@H](N2C=NC3=C2N=CN=C3N)[C@H](O)[C@@H]1OP(=O)([O-])[O-])[C@@H](O)C(=O)NCCC(=O)NCCS>>CC(=O)SCCNC(=O)CCNC(=O)[C@H](O)C(C)(C)COP(=O)([O-])OP(=O)([O-])OC[C@H]1O[C@@H](N2C=NC3=C2N=CN=C3N)[C@H](O)[C@@H]1OP(=O)([O-])[O-].NC1=NC=NC2=C1N=CN2[C@@H]1O[C@H](COP(=O)([O-])OP(=O)([O-])[O-])[C@@H](O)[C@H]1O.O=P([O-])([O-])O
Status: approved, chemically balanced.
Gene Ontology function: GO:0043758 acetate-CoA ligase (ADP-forming) activity
Cross-references: MetaCyc ACETATE--COA-LIGASE-ADP-FORMING-RXN; KEGG R00229

Enzymes curated in Swiss-Prot (11 proteins, 5 organisms):
- Archaeoglobus fulgidus (strain ATCC 49558 / DSM 4304 / JCM 9628 / NBRC 100126 / VC-16): AF_1938, Acyl-CoA synthetase [ADP-forming] II (O28341; experimental; PMID:11790732); AF_1211, Acyl-CoA synthetase [ADP-forming] I (O29057; experimental; PMID:11790732)
- Aspergillus oryzae (strain ATCC 42149 / RIB 40) (Yellow koji mold): ppsA, Acyl-CoA ligase ppsA (Q2UB01; physiological direction left-to-right; experimental; PMID:32885554)
- Methanocaldococcus jannaschii (strain ATCC 43067 / DSM 2661 / JAL-1 / JCM 10045 / NBRC 100440) (Methanococcus jannaschii): MJ0590, Acyl-CoA synthetase [ADP-forming] (Q58010; experimental; PMID:11790732)
- Pyrococcus furiosus (strain ATCC 43587 / DSM 3638 / JCM 8422 / Vc1): acdBI, Acyl-CoA synthetase [ADP-forming] I subunit beta (E7FHP1; experimental; PMID:10482538, PMID:8830684, PMID:9119024); acdAI, Acyl-CoA synthetase [ADP-forming] I subunit alpha (E7FI45; experimental; PMID:10482538, PMID:8830684, PMID:9119024); acdBII, Acyl-CoA synthetase [ADP-forming] II subunit beta (Q8TZY8; experimental; PMID:8830684); acdAII, Acyl-CoA synthetase [ADP-forming] II subunit alpha (Q8U3D6; experimental; PMID:8830684)
- Thermococcus kodakarensis (strain ATCC BAA-918 / JCM 12380 / KOD1) (Pyrococcus kodakaraensis (strain KOD1)): TK0139, Acyl-CoA synthetase [ADP-forming] II subunit alpha (Q5JFH7; experimental; PMID:17640871); TK0944, Acyl-CoA synthetase [ADP-forming] III subunit alpha (Q5JIA8; experimental; PMID:24163338); TK0943, Acyl-CoA synthetase [ADP-forming] subunit beta (Q5JIA9; experimental; PMID:17640871, PMID:24163338)

Literature: PMID:24163338, PMID:8830684, PMID:13076, PMID:9119024
